Ppox (MGI:MGI:104968)
Organism: Mus musculus
Type: Gene Ontology causal activity model

Annotated activities:
- Ppox acts causally upstream of or within heme biosynthetic process [PMID 3346226]
- Ppox has protein binding; input Ypel4 [PMID 34354145]
Other statements:
- Ppox (located in mitochondrion (part of brain)) [PMID 14651853]
- Ppox (located in mitochondrion (part of liver)) [PMID 14651853]
- Ppox (located in mitochondrion (part of metanephros)) [PMID 14651853]
- Ppox (located in mitochondrion) [PMID 18614015]